1-(9Z-octadecenoyl)-2-(7Z-hexadecenoyl)-3-O-beta-D-galactosyl-sn-glycerol, (cpd24373) in ModelSEED biochemistry

formula C43H78O10, charge 0, mass 754.0; SMILES CCCCCCCC/C=C\CCCCCCCC(=O)OC[C@H](CO[C@@H]1O[C@H](CO)[C@H](O)[C@H](O)[C@H]1O)OC(=O)CCCCC/C=C\CCCCCCCC; InChIKey RVTDOBUXLKASID-NVMFGSTBSA-N

Synonyms: 1-18:1-2-16:1-monogalactosyldiacylglycerol; 18:1-16:1-MGDG

MetaCyc CPD-2188

Formed in:
- 1-(9Z-octadecenoyl)-2-hexadecanoyl-3-O-beta-D-galactosyl-sn-glycerol <=> 2 H+ + 1-(9Z-octadecenoyl)-2-(7Z-hexadecenoyl)-3-O-beta-D-galactosyl-sn-glycerol, (rxn23728, EC 1.14.99.-)
- O2 + 2 H+ + 1-(9Z-octadecenoyl)-2-hexadecanoyl-3-O-beta-D-galactosyl-sn-glycerol + 2 Reduced-ferredoxins <=> 2 H2O + 1-(9Z-octadecenoyl)-2-(7Z-hexadecenoyl)-3-O-beta-D-galactosyl-sn-glycerol, + 2 Oxidized-ferredoxins (rxn42502)
Consumed in:
- 1-(9Z-octadecenoyl)-2-(7Z-hexadecenoyl)-3-O-beta-D-galactosyl-sn-glycerol, <=> 2 H+ + 1-(9Z,12Z-octadecadienoyl)-2-(7Z-hexadecenoyl)-3-O-beta-D-galactosyl-sn-glycerol (rxn24765, EC 1.14.99.-)
- 1-(9Z-octadecenoyl)-2-(7Z-hexadecenoyl)-3-O-beta-D-galactosyl-sn-glycerol, <=> 2 H+ + 1-(9Z-octadecenoyl)-2-(7Z,10Z-hexadecadienoyl)-3-O-beta-D-galactosyl-sn-glycerol (rxn24777, EC 1.14.99.-)
- UDP-galactose + H+ + 1-(9Z-octadecenoyl)-2-(7Z-hexadecenoyl)-3-O-beta-D-galactosyl-sn-glycerol, <=> UDP + 1-18:1-2-16:0-digalactosyldiacylglycerol (rxn38916, EC 2.4.1.241)
- UDP-galactose + 1-(9Z-octadecenoyl)-2-(7Z-hexadecenoyl)-3-O-beta-D-galactosyl-sn-glycerol, <=> UDP + H+ + 1-18:2-2-16:0-digalactosyldiacylglycerol (rxn38917, EC 2.4.1.241)
- UDP-galactose + 1-(9Z-octadecenoyl)-2-(7Z-hexadecenoyl)-3-O-beta-D-galactosyl-sn-glycerol, <=> UDP + 3 H+ + 1-18:3-2-16:0-digalactosyldiacylglycerol (rxn38918, EC 2.4.1.241)
- UDP-galactose + 1-(9Z-octadecenoyl)-2-(7Z-hexadecenoyl)-3-O-beta-D-galactosyl-sn-glycerol, <=> UDP + H+ + 1-16:0-2-18:2-digalactosyldiacylglycerol (rxn38919, EC 2.4.1.241)
- UDP-galactose + 1-(9Z-octadecenoyl)-2-(7Z-hexadecenoyl)-3-O-beta-D-galactosyl-sn-glycerol, <=> UDP + 3 H+ + 1-16:0-2-18:3-digalactosyldiacylglycerol (rxn38920, EC 2.4.1.241)
- O2 + 2 H+ + 1-(9Z-octadecenoyl)-2-(7Z-hexadecenoyl)-3-O-beta-D-galactosyl-sn-glycerol, + 2 Reduced-ferredoxins <=> 2 H2O + 1-(9Z,12Z-octadecadienoyl)-2-(7Z-hexadecenoyl)-3-O-beta-D-galactosyl-sn-glycerol + 2 Oxidized-ferredoxins (rxn42999)
- O2 + 2 H+ + 1-(9Z-octadecenoyl)-2-(7Z-hexadecenoyl)-3-O-beta-D-galactosyl-sn-glycerol, + 2 Reduced-ferredoxins <=> 2 H2O + 1-(9Z-octadecenoyl)-2-(7Z,10Z-hexadecadienoyl)-3-O-beta-D-galactosyl-sn-glycerol + 2 Oxidized-ferredoxins (rxn44177)